Candidate Homo sapiens genes, from OCR of the figure and alias matching: GSDMD, NLRP3, GSDMC, BID, GSDME, GZMB, TNF, GSDMB, BAX, GZMA, GSDMA, IRAK1, IRAK4, TRAF6, TLR4, TAB2, TAB3, RIPK1
Candidate Mus musculus genes, from OCR of the figure and alias matching: Gsdmd, Nlrp3, Gsdmc, Bid, Gsdme, Gzmb, Tnf, Bax, Gzma, Gsdma, Irak1, Irak4, Traf6, Tab2, Tab3, Ripk1

Caption: Inflammasome-independent pathway of pyroptosis. YopJ expressed during Yersinia infection inhibits TGF-β-activated kinase 1 (TAK1) and induces caspase-8-related cleavage of GSDMD and GSDMC. Neutrophil elastase, porcine epidemic diarrhea virus, and cathepsin G cleave GSDMD. Caspase-8 acts upstream of caspase-3 through the Bax/Bak signaling, while caspase-3 mediates GSDME cleavage. GZMA and GZMB activate GSDMB and GSDME, respectively. Streptococcal pyrogenic exotoxin B (SpeB) could cleave GSDMA and trigger pyroptosis
Paper: Spotlight on pyroptosis: role in pathogenesis and therapeutic potential of ocular diseases. Meini Chen, et al. J Neuroinflammation. 2022;19:183. PMC9281180, F2
Pathway figure: Spotlight on pyroptosis: role in pathogenesis and therapeutic potential of ocular diseases
